A compound

Properties:
* Formula: C21H30O5
* Exact mass: 362.2093
* Mol weight: 362.46

Reactions:
* this compound + NADP+ <=> Aldosterone + NADPH + H+ (R03713, EC 1.3.1.3)
* this compound + Acceptor <=> Aldosterone + Reduced acceptor (R03714)
* 3alpha,11beta,21-Trihydroxy-20-oxo-5beta-pregnan-18-al + NAD+ <=> this compound + NADH + H+ (R04835, EC 1.1.1.50)
* 3alpha,11beta,21-Trihydroxy-20-oxo-5beta-pregnan-18-al + NADP+ <=> this compound + NADPH + H+ (R04836, EC 1.1.1.50)

Pathways:
* Steroid hormone biosynthesis (map00140)

Classification:
* Lipids > ST  Sterol lipids > ST02 Steroids > ST0203 C21 steroids (gluco/mineralocorticoids, progestogins) and derivatives

The compound described above: 11beta,21-Dihydroxy-3,20-oxo-5beta-pregnan-18-al
KEGG compound C05473

Cross-references:
* PubChem: 7833
* ChEBI: 86389
* LIPIDMAPS: LMST02030187
* NIKKAJI: J2.755.992A
